Curated chemical-gene interactions, Comparative Toxicogenomics Database
Organism: Homo sapiens

The compound results in decreased phosphorylation of protein:
- AKT1, MAPK1, MAPK3, MAPK8 (PMID 15695405)

The compound results in decreased expression of mRNA:
- HIF1A, SLC2A1, VEGFA (PMID 15695405)

Interactions in context:
- the compound inhibits the reaction [cobaltous chloride results in increased expression of HIF1A protein] (PMID 15695405)
- the compound results in decreased expression of and results in decreased activity of HIF1A protein (PMID 15695405)

Compound: 103D5R (MeSH C496879)
